Compound: Lycoricidine
KEGG compound C08531

## Properties
  Formula: C14H13NO6
  Exact mass: 291.0743
  Mol weight: 291.26

## Cross-references
  CAS: 19622-83-4
  PubChem: 10724
  ChEBI: 6600
  KNApSAcK: C00001575
  NIKKAJI: J15.901H
